Data on one enzyme class from the literature (BRENDA)

Komuniecki, R.; Fekete, S.; Thissen-Parra, J. Purification and characterization of the 2-methyl branched-chain acyl-CoA dehydrogenase, an enzyme involved in NADH-dependent enoyl-CoA reduction in anaerobic mitochondria of the nematode, Ascaris suum (1985), J. Biol. Chem., 260, 4770-4777.
Organisms: Ascaris suum
Natural substrates and products: the electron-transport chain of the organism and the enzyme 2-methyl-branched-chain-enoyl-CoA reductase are responsible for the NADH-dependent reduction of the branched-chain enoyl-CoAs observed in mitochondria
Substrates and products: 2-methylbutanoyl-CoA + electron-transfer flavoprotein -> (E)-2-methylbut-2-enoyl-CoA + reduced electron-transfer flavoprotein + H+; 2-methylpentanoyl-CoA + electron-transfer flavoprotein -> 2-methyl-2-pentenoyl-CoA + reduced electron-transfer flavoprotein + H+ (98% of the activity with 2-methylbutanoyl-CoA); butyryl-CoA + electron-transfer flavoprotein -> ? + reduced electron-transfer flavoprotein + H+ (13.6% of the activity with 2-methylbutanoyl-CoA); no reaction with: propionyl-CoA, isobutanoyl-CoA, isopentanoyl-CoA, palmitoyl-CoA; octanoyl-CoA + electron-transfer flavoprotein -> ? + reduced electron-transfer flavoprotein + H+ (12.8% of the activity with 2-methylbutanoyl-CoA); pentanoyl-CoA + electron-transfer flavoprotein -> ? + reduced electron-transfer flavoprotein + H+ (14.4% of the activity with 2-methylbutanoyl-CoA)
Cofactors: FAD (contains 0.9 mol of FAD per mol of subunit)
Inhibitors (-): (E)-2-methyl-2-butenoyl-CoA; acetoacetyl-CoA; Ag2+; crotonyl-CoA; decanoyl-CoA; hexanoyl-CoA; Hg2+; NEM (little effect); p-hydroxymercuribenzoate (little effect)
KM: 0.018 mM for 2-methylbutanoyl-CoA; 0.021 mM for 2-methylpentanoyl-CoA
Specific activity: 1.58 µmol/min/mg (2-methylpentanoyl-CoA); 1.62 µmol/min/mg (2-methylbutanoyl-CoA)
Localisation: mitochondrion
Subunits: tetramer (4 * 42500, SDS-PAGE)
Molecular weight: 42500 Da (4 * 42500, SDS-PAGE); 170000 Da (gel filtration)
pH optimum: 7.5
Storage: -20°C, 50 mM potassium phosphate buffer, pH 7.4, 10% glycerol, stable for at least 30 days

Mei, B.; Komuniecki, R.; Komunieki, P.R. Localization of cytochrome oxidase and the 2-methyl branched-chain enoyl CoA reductase in muscle and hypodermis of Ascaris suum larvae and adults (1997), J. Parasitol., 83, 760-763.
Organisms: Ascaris suum
Source tissue: larva rabbit-lung derived third-stage larvae; muscle

Duran, E.; Komuniecki, R.W.; Komuniecki, P.R.; Wheelock, M.J.; Klingbeil, M.L.; Ma, Y.; Johnson, K.R. Characterization of cDNA clones for the 2-methyl branched-chain enoyl CoA reductase: an enzyme involved in branched-chain fatty acid synthesis in anaerobic mitochondria of the nematode, Ascaris suum (1993), J. Biol. Chem., 268, 22391-22396.
Organisms: Ascaris suum
Natural substrates and products: the enzyme plays a pivotal role in the reversal of beta-oxidation operating in anaerobic mitochondria of the parasitic nematode Ascaris suum
Localisation: mitochondrion
Subunits: tetramer (4 * 43046, calculation from nucleotide sequence)
Molecular weight: 43046 Da (4 * 43046, calculation from nucleotide sequence)
Cloning: full-length cDNA coding for the major isoform of the enzyme, ECRI, cloned and sequenced and compared with that of the minor isoform of the enzyme, ECRII

Duran, E.; Walker, D.J.; Johnson, K.R.; Komuniecki, P.R.; Komuniecki, R.W. Developmental and tissue-specific expression of 2-methyl branched-chain enoyl CoA reductase isoforms in the parasitic nematode, Ascaris suum (1998), Mol. Biochem. Parasitol., 91, 307-318.
Organisms: Ascaris suum
Natural substrates and products: the enzyme plays a pivotal role in the reversal of beta-oxidation operating in anaerobic mitochondria of the parasitic nematode Ascaris suum; expression of the enzyme is tissue-specific and developmentally regulated
Source tissue: larva (third-stage larvae, enzyme form ECRI and ECRII); not detected in: early, aerobic larval stages or adult testis, ovary, or intstine; muscle (adults, enzyme form ECRI and ECRII); pharyngeal muscle (2 isoforms of the enzyme: ECRI and ECRII)
Subunits: tetramer (4 * 43698, calculation from nucleotide sequence)
Molecular weight: 43698 Da (4 * 43698, calculation from nucleotide sequence)
Cloning: enzyme form ECRI; the enzyme forms ECRI and ECRII appear to be encoded by separate genes

Duran, E. Characterization of enoly CoA reductase isoforms: enzymes involved in branched-chain fatty acids synthesis in anaerobic mitochondria of the parasitic nematode, Ascaris suum (1997), Diss. Abstr. Int., 57, 670.
Organisms: Ascaris suum
Natural substrates and products: the enzyme plays a pivotal role in the reversal of beta-oxidation operating in anaerobic mitochondria of the parasitic nematode Ascaris suum
Source tissue: larva (third-stage larvae, enzyme form ECRI and ECRII); muscle (adults, enzyme form ECRI and ECRII); pharyngeal muscle (2 isoforms of the enzyme: ECRI and ECRII)
Cloning: full-length cDNA clones of both reductase isoforms isolated, cloned, and sequenced

Ikeda, Y.; Dabrowski, C.; Tanaka, K. Separation and properties of five distinct acyl-CoA dehydrogenases from rat liver mitochondria. Identification of a new 2-methyl branched chain acyl-CoA dehydrogenase (1983), J. Biol. Chem., 258, 1066-1076.
Organisms: Rattus norvegicus
Natural substrates and products: 2-methylbutanoyl-CoA + electron transfer flavoprotein <=> 2-methylbut-2-enoyl-CoA + reduced electron transfer flavoprotein
Substrates and products: (S)-2-methylbutanoyl-CoA + acceptor <=> 2-methylbut-2-enoyl-CoA + reduced acceptor (acceptors: electron transfer flavoprotein, phenazine methosulfate, meldola's blue); isobutyryl-CoA + acceptor -> methacrylyl-CoA + reduced acceptor; isovaleryl-CoA + phenazine methosulfate <=> ?
Cofactors: FAD
KM: 0.00051 mM for FAD; 0.48 mM for phenazine methosulfate
Localisation: mitochondrion
Source tissue: liver

Ikeda, Y.; Tanaka, K. 2-Methyl branched-chain acyl-CoA dehydrogenase from rat liver (1988), Methods Enzymol., 166, 360-373.
Organisms: Rattus norvegicus
Natural substrates and products: 2-methylbutanoyl-CoA + electron transfer flavoprotein <=> 2-methylbut-2-enoyl-CoA + reduced electron transfer flavoprotein (enzyme catalyzes the third step in the oxidative metabolism of isoleucin and valine)
Substrates and products: (R)-2-methylbutyryl-CoA + acceptor -> 2-ethylprop-2-enoyl-CoA + reduced acceptor (22% of activity with (S)-2-methylbutyryl-CoA); (S)-2-methylbutanoyl-CoA + acceptor <=> 2-methylbut-2-enoyl-CoA + reduced acceptor (acceptors: electron transfer flavoprotein, phenazine methosulfate, meldola's blue); isobutyryl-CoA + acceptor -> methacrylyl-CoA + reduced acceptor
Cofactors: FAD
Inhibitors (-): Ag+ (0.1 mM, complete inhibition); Cu2+ (0.1 mM, complete inhibition); Hg2+ (0.1 mM, complete inhibition); Methylmercury iodide (0.1 mM, 50% inhibition); N-ethylmaleimide (2 mM, 70% inhibition); p-hydroxymercuribenzoate (0.1 mM, severe inhibition); tiglyl-CoA (competitive vs. (S)-2-methylbutyryl-CoA and isobutyryl-CoA)
Ki: 0.003 mM for 2-methylbut-2-enoyl-CoA (isobutyryl-CoA as substrate); 0.007 mM for 2-methylbut-2-enoyl-CoA ((S)-2-methylbutyryl-CoA as substrate)
KM: 0.02 mM for 2-methylbutyryl-CoA; 0.089 mM for isobutyryl-CoA
Specific activity: 2.345 µmol/min/mg (isobutyryl-CoA as substrate); 2.476 µmol/min/mg ((S)-2-methylbutyryl-CoA as substrate)
Localisation: mitochondrion
Source tissue: liver
Subunits: tetramer (4 * 41500, SDS-PAGE)
Molecular weight: 41500 Da (4 * 41500, SDS-PAGE); 170000 Da (gel filtration)
pH optimum: 8 (2-methylbutyryl-CoA or isobutyryl-CoA + phenazine methosulfate)

Ikeda, Y.; Tanaka, K. Purification and characterization of 2-methyl-branched chain acyl coenzyme a dehydrogenase, an enzyme involved in the isoleucine and valine metabolism, from rat liver mitochondria (1983), J. Biol. Chem., 258, 9477-9487.
Organisms: Rattus norvegicus
Natural substrates and products: 2-methylbutanoyl-CoA + electron transfer flavoprotein <=> 2-methylbut-2-enoyl-CoA + reduced electron transfer flavoprotein
Substrates and products: (R)-2-methylbutyryl-CoA + acceptor -> 2-ethylprop-2-enoyl-CoA + reduced acceptor; (S)-2-methylbutanoyl-CoA + acceptor <=> 2-methylbut-2-enoyl-CoA + reduced acceptor (acceptors: electron transfer flavoprotein, phenazine methosulfate, meldola's blue); butyryl-CoA + acceptor -> 2-butenoyl-CoA + reduced acceptor (5% of activity with 2-methylbutyryl-CoA); isobutyryl-CoA + acceptor -> methacrylyl-CoA + reduced acceptor
Cofactors: FAD (0.5 mol/subunit)
Inhibitors (-): 2-butenoyl-CoA (0.1 mM, 53% inhibition); Ag+; butyryl-CoA (0.1 mM, 50% inhibition); Cu2+; hexanoyl-CoA (19% inhibition); Hg2+; Methylmercury iodide; N-ethylmaleimide; p-hydroxymercuribenzoate; pentanoyl-CoA (0.1 mM, 50% inhibition); tiglyl-CoA (more than 95% inhibition)
KM: 0.02 mM for 2-methylbutyryl-CoA; 0.089 mM for isobutyryl-CoA
Specific activity: 2.345 µmol/min/mg; 2.476 µmol/min/mg
Localisation: mitochondrion
Source tissue: liver
Subunits: tetramer (4 * 41500, SDS-PAGE)
Molecular weight: 41500 Da (4 * 41500, SDS-PAGE); 170000 Da (gel filtration)
pH optimum: 8

Ikeda, Y.; Tanaka, K. Selective inactivation of various acyl-CoA dehydrogenases by (methylenecyclopropyl)acetyl-CoA (1990), Biochim. Biophys. Acta, 1038, 216-221.
Organisms: Rattus norvegicus
Inhibitors (-): (methylenecyclopropyl)acetyl-CoA (0.0025 mM, slow inhibition, half-time approx. 30 min)

Korman, S.H.; Andresen, B.S.; Zeharia, A.; Gutman, A.; Boneh, A.; Pitt, J.J. 2-Ethylhydracrylic aciduria in short/branched-chain acyl-CoA dehydrogenase deficiency: application to diagnosis and implications for the R-pathway of isoleucine oxidation (2005), Clin. Chem., 51, 610-617.
Organisms: Homo sapiens
Natural substrates and products: (R)-2-methylbutanoyl-CoA + electron-transfer flavoprotein -> 2-methylbut-2-enoyl-CoA + reduced electron-transfer flavoprotein + H+ (involved in the (S)-pathway of L-isoleucine oxidation, and also in the (R)-pathway of L-alloisoleucine oxidation due to interconvertion of the 3 isomers); (S)-2-methylbutanoyl-CoA + electron-transfer flavoprotein -> 2-methylbut-2-enoyl-CoA + reduced electron-transfer flavoprotein + H+ (involved in the (S)-pathway of L-isoleucine oxidation, and also in the (R)-pathway of L-alloisoleucine oxidation due to interconvertion of the 3 isomers); enzyme deficiency causes 2-ethylhydracrylic aciduria with excretion f 2-methylbutyrylglycine
Substrates and products: (R)-2-methylbutanoyl-CoA + electron-transfer flavoprotein -> 2-methylbut-2-enoyl-CoA + reduced electron-transfer flavoprotein + H+ (product: i.e. ethylacrylyl-CoA); (S)-2-methylbutanoyl-CoA + electron-transfer flavoprotein -> 2-methylbut-2-enoyl-CoA + reduced electron-transfer flavoprotein + H+ (product: i.e. tiglyl-CoA)

He, M.; Burghardt, T.P.; Vockley, J. A novel approach to the characterization of substrate specificity in short/branched chain acyl-CoA dehydrogenase (2003), J. Biol. Chem., 278, 37974-37986.
Organisms: Homo sapiens, Rattus norvegicus
Reaction and mechanism: 2-methylbutanoyl-CoA + electron-transfer flavoprotein = (E)-2-methylbut-2-enoyl-CoA + reduced electron-transfer flavoprotein + H+ (reaction mechanism determining substrate specificity) [Homo sapiens, Rattus norvegicus]
Substrates and products: (S)-2-methylbutanoyl-CoA + electron-transfer flavoprotein -> 2-methylbut-2-enoyl-CoA + reduced electron-transfer flavoprotein + H+ [Homo sapiens, Rattus norvegicus]; hexanoyl-CoA + electron-transfer flavoprotein -> hex-2-enoyl-CoA + reduced electron-transfer flavoprotein (41% of activity with (S)-2-methylbutanoyl-CoA) [Homo sapiens]; hexanoyl-CoA + electron-transfer flavoprotein -> hex-2-enoyl-CoA + reduced electron-transfer flavoprotein (8% of activity with (S)-2-methylbutanoyl-CoA, wild-type enzyme) [Rattus norvegicus]; isobutyryl-CoA + electron-transfer flavoprotein -> 2-methylacryloyl-CoA + reduced electron-transfer flavoprotein + H+ (37% of activity with (S)-2-methylbutanoyl-CoA, wild-type enzyme) [Rattus norvegicus]; isobutyryl-CoA + electron-transfer flavoprotein -> 2-methylacryloyl-CoA + reduced electron-transfer flavoprotein + H+ (6% of activity with (S)-2-methylbutanoyl-CoA) [Homo sapiens]; substrate specificity of wild-type and mutants, overview [Rattus norvegicus]
Cofactors: FAD [Rattus norvegicus]
KM: 0.0011 mM for (S)-2-methylbutanoyl-CoA (mutant L222I/A383T, 32°C) [Rattus norvegicus]; 0.0015 mM for (S)-2-methylbutanoyl-CoA (deletion mutant M10, 32°C) [Rattus norvegicus]; 0.002 mM for (S)-2-methylbutanoyl-CoA (mutant L220M/A383T, 32°C) [Rattus norvegicus]; 0.0026 mM for (S)-2-methylbutanoyl-CoA (mutant F105L, 32°C) [Rattus norvegicus]; 0.0027 mM for (S)-2-methylbutanoyl-CoA (wild-type enzyme, 32°C) [Homo sapiens]; 0.0039 mM for (S)-2-methylbutanoyl-CoA (wild-type enzyme, 32°C) [Rattus norvegicus]; 0.0053 mM for hexanoyl-CoA (mutant L220M/A383T, 32°C) [Rattus norvegicus]; 0.0055 mM for hexanoyl-CoA (mutant L222I/A383T, 32°C) [Rattus norvegicus]; 0.0107 mM for (S)-2-methylbutanoyl-CoA (mutant V104L/F105L, 32°C) [Rattus norvegicus]; 0.026 mM for isobutyryl-CoA (mutant L222I/A383T, 32°C) [Rattus norvegicus]; 0.035 mM for hexanoyl-CoA (mutant F105L, 32°C) [Rattus norvegicus]; 0.036 mM for hexanoyl-CoA (wild-type enzyme, 32°C) [Homo sapiens]; 0.044 mM for hexanoyl-CoA (wild-type enzyme, 32°C) [Rattus norvegicus]; 0.049 mM for isobutyryl-CoA (mutant L220M/A383T, 32°C) [Rattus norvegicus]; 0.057 mM for hexanoyl-CoA (deletion mutant M10, 32°C) [Rattus norvegicus]; 0.06 mM for isobutyryl-CoA (deletion mutant M10, 32°C) [Rattus norvegicus]; 0.085 mM for isobutyryl-CoA (mutant V104L/F105L, 32°C) [Rattus norvegicus]; 0.095 mM for isobutyryl-CoA (mutant F105L, 32°C) [Rattus norvegicus]; 0.11 mM for isobutyryl-CoA (wild-type enzyme, 32°C) [Rattus norvegicus]; 0.13 mM for isobutyryl-CoA (wild-type enzyme, 32°C) [Homo sapiens]; 0.15 mM for hexanoyl-CoA (mutant V104L/F105L, 32°C) [Rattus norvegicus]
kcat: 1200 s-1 for hexanoyl-CoA (mutant L222I/A383T, 32°C) [Rattus norvegicus]; 1200 s-1 for (S)-2-methylbutanoyl-CoA (mutant L222I/A383T, 32°C) [Rattus norvegicus]; 1800 s-1 for hexanoyl-CoA (wild-type enzyme, 32°C) [Rattus norvegicus]; 2000 s-1 for isobutyryl-CoA (deletion mutant M10, 32°C) [Rattus norvegicus]; 2000 s-1 for hexanoyl-CoA (mutant V104L/F105L, 32°C) [Rattus norvegicus]; 2100 s-1 for isobutyryl-CoA (mutant V104L/F105L, 32°C) [Rattus norvegicus]; 2100 s-1 for (S)-2-methylbutanoyl-CoA (mutant V104L/F105L, 32°C) [Rattus norvegicus]; 2500 s-1 for hexanoyl-CoA (mutant F105L, 32°C) [Rattus norvegicus]; 2600 s-1 for (S)-2-methylbutanoyl-CoA (mutant F105L, 32°C) [Rattus norvegicus]; 2700 s-1 for isobutyryl-CoA (mutant L220M/A383T, 32°C) [Rattus norvegicus]; 2900 s-1 for isobutyryl-CoA (mutant F105L, 32°C) [Rattus norvegicus]; 2900 s-1 for isobutyryl-CoA (wild-type enzyme, 32°C) [Homo sapiens]; 3000 s-1 for (S)-2-methylbutanoyl-CoA (wild-type enzyme, 32°C) [Rattus norvegicus]; 4000 s-1 for (S)-2-methylbutanoyl-CoA (mutant L220M/A383T, 32°C) [Rattus norvegicus]; 5100 s-1 for (S)-2-methylbutanoyl-CoA (deletion mutant M10, 32°C) [Rattus norvegicus]; 5800 s-1 for hexanoyl-CoA (mutant L220M/A383T, 32°C) [Rattus norvegicus]; 7400 s-1 for hexanoyl-CoA (deletion mutant M10, 32°C) [Rattus norvegicus]; 7600 s-1 for hexanoyl-CoA (wild-type enzyme, 32°C) [Homo sapiens]; 8100 s-1 for isobutyryl-CoA (mutant L222I/A383T, 32°C) [Rattus norvegicus]; 8500 s-1 for isobutyryl-CoA (wild-type enzyme, 32°C) [Rattus norvegicus]; 9700 s-1 for (S)-2-methylbutanoyl-CoA (wild-type enzyme, 32°C) [Homo sapiens]
Specific activity: activity of wild-type and mutant enzymes with different substrates, overview [Rattus norvegicus]; 28 µmol/min/mg (recombinant wild-type enzyme, substrate (S)-2-methylbutanoyl-CoA) [Homo sapiens]; 35 µmol/min/mg (recombinant wild-type enzyme, substrate (S)-2-methylbutanoyl-CoA) [Rattus norvegicus]
Variants: A383T (site-directed mutagenesis, altered substrate specificity compared to the wild-type enzyme) [Rattus norvegicus]; E107D/L112V/T115K/I117K (site-directed mutagenesis, mutant is not stable) [Rattus norvegicus]; F105L (site-directed mutagenesis, altered substrate specificity compared to the wild-type enzyme) [Rattus norvegicus]; L220M/A383T (site-directed mutagenesis, altered substrate specificity compared to the wild-type enzyme) [Rattus norvegicus]; L220M/L222I (site-directed mutagenesis, altered substrate specificity compared to the wild-type enzyme) [Rattus norvegicus]; L220M/L222I/A383T (site-directed mutagenesis, altered substrate specificity compared to the wild-type enzyme) [Rattus norvegicus]; L222I/A383T (site-directed mutagenesis, altered substrate specificity compared to the wild-type enzyme) [Rattus norvegicus]; construction of deletion mutants, substrate specificity and catalytic efficiency, overview [Rattus norvegicus]; S177N (site-directed mutagenesis, altered substrate specificity compared to the wild-type enzyme) [Rattus norvegicus]; V104L (site-directed mutagenesis, altered substrate specificity compared to the wild-type enzyme) [Rattus norvegicus]; V104L/F105L (site-directed mutagenesis, altered substrate specificity compared to the wild-type enzyme) [Rattus norvegicus]
Subunits: structure-function relationship, molecular modeling [Homo sapiens, Rattus norvegicus]
Temperature optimum: 32 °C (assay at) [Homo sapiens, Rattus norvegicus]
Cloning: expression of wild-type and mutant enzymes in Escherichia coli strain BL21(DE3) [Rattus norvegicus]
Purification: recombinant wild-type and mutant enzymes from Escherichia coli strain Bl21(DE3) [Rattus norvegicus]

Goetzman, E.S.; Mohsen, A.W.; Prasad, K.; Vockley, J. Convergent evolution of a 2-methylbutyryl-CoA dehydrogenase from isovaleryl-CoA dehydrogenase in Solanum tuberosum (2005), J. Biol. Chem., 280, 4873-4879.
Organisms: Solanum tuberosum
Reaction and mechanism: 2-methylbutanoyl-CoA + electron-transfer flavoprotein = (E)-2-methylbut-2-enoyl-CoA + reduced electron-transfer flavoprotein + H+ (the isovaleryl-CoA dehydrogenase 1, i.e. IVD1, EC 1.3.99.10, from Solanum tuberosum shows maximal activity with 2-methylbutyryl-CoA, the binding pockets of 2-methylbutyryl-CoA and isovaleryl-CoA dehydrogenase are nearly identical, the enzyme therefore shall also be classified to EC 1.3.99.12, active site structure, residues Met361, Ala365, Val88, Val92, and Val96 are involved in catalysis)
Substrates and products: 2-methylbutanoyl-CoA + electron transfer flavoprotein -> 2-methylbut-2-enoyl-CoA + reduced electron transfer flavoprotein; butyryl-CoA + electron-transfer flavoprotein -> but-2-enoyl-CoA + reduced electron-transfer flavoprotein + H+; hexanoyl-CoA + electron-transfer flavoprotein -> hex-2-enoyl-CoA + reduced electron-transfer flavoprotein; no activity with isovaleryl-CoA; octanoyl-CoA + electron-transfer flavoprotein -> oct-2-enoyl-CoA + reduced electron-transfer flavoprotein + H+; valeryl-CoA + electron-transfer flavoprotein -> pent-2-enoyl-CoA + reduced electron-transfer flavoprotein + H+
KM: 0.001 mM for 2-methylbutanoyl-CoA (recombinant enzyme, 32°C)
kcat: 1.77 s-1 for 2-methylbutanoyl-CoA (per enzyme tetramer, recombinant enzyme, 32°C)
Source tissue: sprout; tuber
Subunits: tetramer (4 * 50000, about, SDS-PAGE)
Molecular weight: 50000 Da (4 * 50000, about, SDS-PAGE); 188000 Da (recombinant enzyme, gel filtration)
Cloning: expression in Escherichia coli strain XL1Blue
Purification: recombinant from Escherichia coli to over 90% purity

Enzyme: EC 1.3.8.5: short-chain 2-methylacyl-CoA dehydrogenase.
Synonyms: 2-methyl branched chain acyl-CoA dehydrogenase, 2-Methyl branched-chain acyl-CoA dehydrogenase, 2-Methyl branched-chain enoyl CoA reductase, 2-Methyl branched-chain enoyl-CoA reductase, 2-methylbutyryl-CoA dehydrogenase, 2MBCD, branched chain acyl-CoA dehydrogenase, ECR, Methyl branched-chain enoyl-CoA reductase, Reductase, methyl branched-chain enoyl coenzyme A, SBCAD, SBCADD, short/branched chain acyl-CoA dehydrogenase
KEGG pathways: Biosynthesis of secondary metabolites; Fatty acid degradation; Valine, leucine and isoleucine degradation
MetaCyc pathways: 2-methyl-branched fatty acid beta-oxidation; L-isoleucine degradation I; L-valine degradation I; propanoate fermentation to 2-methylbutanoate; valproate beta-oxidation
Komuniecki 1985, Protein: O16843
Duran 1993, Protein: 2 isoforms of the enzyme: ECRI and ECRII
Duran 1998, Protein: 2 isoforms of the enzyme: ECRI and ECRII
Korman 2005, Names used: SBCADD; short/branched chain acyl-CoA dehydrogenase
He 2003, Names used: SBCAD [Homo sapiens, Rattus norvegicus]; short/branched chain acyl-CoA dehydrogenase [Homo sapiens, Rattus norvegicus]
Goetzman 2005, Names used: 2-methylbutyryl-CoA dehydrogenase; 2MBCD; SBCAD; short/branched chain acyl-CoA dehydrogenase